Organism: Shewanella piezotolerans WP3
Source: RegPrecise 3
Regulator type: Transcription factor
Regulation mode: repressor
Size: 5 genes in 2 operons
Method: comparative genomics reconstruction; positions are relative to the first gene's start codon

Regulated operons:
- nrdA-nrdB-SO2417. Sites: AAACACCATATATTGT at -50 (score 3.9); ACACCATATATTGTGT at -48 (score 5.1). Genes: nrdA (swp_2478): Ribonucleotide reductase of class Ia (aerobic), alpha subunit (EC 1.17.4.1); nrdB (swp_2476): Ribonucleotide reductase of class Ia (aerobic), beta subunit (EC 1.17.4.1); SO2417 (swp_2475): Ferredoxin.
- nrdD-nrdG. Sites: gCgCcAcATATtGTGa at -80 (score 3.6); ATACTATATGTAGTGT at -49 (score 5.3). Genes: nrdD (swp_3165): Ribonucleotide reductase of class III (anaerobic), large subunit (EC 1.17.4.2); nrdG (swp_3164): Ribonucleotide reductase of class III (anaerobic), activating protein (EC 1.97.1.4).

Regulon: NrdR regulon
Biological process: Deoxyribonucleotide biosynthesis
Effector: Deoxyribonucleotides
Regulator family: NrdR
Regulator locus tag: swp_1338
Regulog: NrdR - Shewanellaceae
